Organism: Homo sapiens

Subunits
Armadillo repeat-containing protein 8 (ARMC8, UniProt Q8IUR7)
Macrophage erythroblast attacher (MAEA, UniProt Q7L5Y9). Plays a role in erythroblast enucleation and in the development of the mature macrophages. Mediates the attachment of erythroid cell to mature macrophages, in correlation with the presence of MAEA at cell surface of mature macrophages; This MAEA-mediated contact inhibits erythroid cells apoptosis. Participates to erythroblastic island formation, which is the functional unit of definitive erythropoiesis. Associates with F-actin to regulate actin distribution in erythroblasts and macrophages. May contribute to nuclear architecture and cells division events.
Muskelin (MKLN1, UniProt Q9UL63). Acts as a mediator of cell spreading and cytoskeletal responses to the extracellular matrix component THBS1.
Ran-binding protein 9 (RANBP9, UniProt Q96S59). May act as an adapter protein to couple membrane receptors to intracellular signaling pathways. May be involved in signaling of ITGB2/LFA-1 and other integrins. Enhances HGF-MET signaling by recruiting Sos and activating the Ras pathway. Involved in activation of androgen and glucocorticoid receptor in the presence of their cognate hormones. Stabilizes TP73 isoform Alpha, probably by inhibiting its ubiquitination, and increases its proapoptotic activity. Inhibits the kinase activity of DYRK1A and DYRK1B. Inhibits FMR1 binding to RNA
Protein RMD5 homolog A (RMND5A, UniProt Q9H871)

Enzyme or complex: CTLH complex